Etoposide
Cricetulus griseus, Comparative Toxicogenomics Database, MeSH D005047

Etoposide results in increased phosphorylation of protein:
- H2AX (PMID 24743697)

Interactions in context:
- FANCG gene mutant form results in increased susceptibility to Etoposide (PMID 11751423)
- Etoposide inhibits the reaction [Doxycycline results in increased activity of RORC protein] (PMID 30818834)

Effects on cell and tissue processes:
- Etoposide results in increased positive regulation of apoptotic DNA fragmentation, in CHO Cells (PMID 9727944)
- Etoposide affects regulation of glycolytic process, in CHO Cells (PMID 9727944)
- [Etoposide affects regulation of glycolytic process] which results in increased abundance of fructose-1,6-diphosphate, in CHO Cells (PMID 9727944)
